MIBiG BGC0002169: acurin A

Organism: Aspergillus aculeatus ATCC 16872 (NCBI taxon 690307)
Biosynthetic class: PKS; NRPS, Type I
Locus: KV878980.1, positions 937594-982528
Annotation: completeness unknown, quality questionable.

Compounds
- acurin A: SMILES C/C=C(\C=C(C)\C=C\C=C\C=C(/C)C(=O)[C@H]1C[C@H](CO)NC1=O)C(=O)OC; database ids npatlas:NPA032971

Assembly line
Module Unk01 on ASPACDRAFT_122295 (NRPS type1): adenylation selecting serine [Structure-based inference [PMID 32234543]]

Genes, in cluster order
- ASPACDRAFT_48 (OJJ98486.1): hypothetical protein. predicted role: biosynthetic; domain order PKS_KS(Iterative-KS) - PKS_AT - PKS_DH - cMT - PKS_KR - PKS_PP
- ASPACDRAFT_61993 (OJJ98487.1): hypothetical protein. predicted role: biosynthetic, additional; domains Abhydrolase_6, GST_N_3, GST_C
- ASPACDRAFT_1881869 (OJJ98488.1): hypothetical protein. predicted role: transport
- ASPACDRAFT_1903457 (OJJ98489.1): hypothetical protein. predicted role: biosynthetic, additional; domains Aldedh
- ASPACDRAFT_45003 (OJJ98490.1): hypothetical protein. predicted role: biosynthetic, additional; domains p450
- ASPACDRAFT_122283 (OJJ98491.1): hypothetical protein
- ASPACDRAFT_122285 (OJJ98492.1): hypothetical protein. predicted role: biosynthetic, additional; domains Pyr_redox_2
- ASPACDRAFT_122290 (OJJ98493.1): hypothetical protein
- ASPACDRAFT_79887 (OJJ98494.1): hypothetical protein
- ASPACDRAFT_122294 (OJJ98495.1): hypothetical protein. predicted role: biosynthetic, additional; domain order TauD
- ASPACDRAFT_1857753 (OJJ98496.1): hypothetical protein
- ASPACDRAFT_122295 (OJJ98497.1): hypothetical protein. predicted role: biosynthetic; domain order Condensation_LCL - AMP-binding - PCP - TD
- ASPACDRAFT_62004 (OJJ98498.1): hypothetical protein. predicted role: biosynthetic, additional; domains p450

References: PMID 32234543